Curated chemical-gene interactions, Comparative Toxicogenomics Database
Organism: Rattus norvegicus

The compound results in increased activity of protein:
- Casp9 (PMID 15618436)

The compound affects the localization of protein:
- Rela (PMID 9250152)

The compound results in increased expression of mRNA:
- Tgfb1 (PMID 11394717)

The compound results in increased secretion of protein:
- Tnf (PMID 18709470)

Interactions in context:
- 2-(2-amino-3-methoxyphenyl)-4H-1-benzopyran-4-one inhibits the reaction [FGF10 protein inhibits the reaction [the compound results in increased activity of CASP9 protein]] (PMID 15618436)
- FGF10 protein inhibits the reaction [the compound results in increased activity of CASP9 protein] (PMID 15618436)
- U 0126 inhibits the reaction [FGF10 protein inhibits the reaction [the compound results in increased activity of CASP9 protein]] (PMID 15618436)

Compound: Asbestos (MeSH D001194)
